Thermodynamics of the reactions of phosphoserine phosphatase (EC 3.1.3.3), NIST TECRDB

L-O-phosphoserine(aq) + H2O(l) = L-serine(aq) + orthophosphate(aq)
  Guynn R.W.; Thames H.; Arch. Biochem. Biophys.; 215 514 (1982). Method: spectrophotometry.
  - K' 46.8, T 311.15 K, pH 7.73, I 0.25 M, rating A
  - K' 49.4, T 311.15 K, pH 8.13, I 0.25 M, rating A
  - K' 48.3, T 311.15 K, pH 8.12, I 0.25 M, rating A
  - K' 49.9, T 311.15 K, pH 7, I 0.25 M, rating A
  - K' 47.8, T 311.15 K, pH 7, pMg 2, I 0.25 M, rating A
  - K' 49.8, T 311.15 K, pH 7, pMg 2, I 0.25 M, rating A
  - K' 50, T 311.15 K, pH 7, pMg 1.88, I 0.25 M, rating A
  - K' 50, T 311.15 K, pH 7, pMg 1.7, I 0.25 M, rating A
  - K' 51.1, T 311.15 K, pH 7, pMg 1.7, I 0.25 M, rating A
  - K' 50.6, T 311.15 K, pH 6.98, I 0.12 M, rating A
  - K' 58.9, T 311.15 K, pH 6.98, I 0.41 M, rating A
  - K' 57.5, T 311.15 K, pH 6.98, I 0.56 M, rating A
  - K' 125, T 311.15 K, pH 5.9, I 0.25 M, rating A
  - K' 122.3, T 311.15 K, pH 5.99, I 0.25 M, rating A
  - K' 76.8, T 311.15 K, pH 6.47, I 0.25 M, rating A
  - K' 70.4, T 311.15 K, pH 6.52, I 0.25 M, rating A
  - K' 74.2, T 311.15 K, pH 6.53, I 0.25 M, rating A
  - K' 55.1, T 311.15 K, pH 6.89, I 0.25 M, rating A
  - K' 58.4, T 311.15 K, pH 6.89, I 0.25 M, rating A
  - K' 59.8, T 311.15 K, pH 6.91, I 0.25 M, rating A
  - K' 59.4, T 311.15 K, pH 6.91, I 0.25 M, rating A
  - K' 59.8, T 311.15 K, pH 6.92, I 0.25 M, rating A
  - K' 52.8, T 311.15 K, pH 6.95, I 0.25 M, rating A
  - K' 54.9, T 311.15 K, pH 6.98, I 0.25 M, rating A
  - K' 49.8, T 311.15 K, pH 7.36, I 0.25 M, rating A
  - K' 45, T 311.15 K, pH 7.66, I 0.25 M, rating A
  - K' 55.8, T 311.15 K, pH 6.98, I 0.71 M, rating A
  - K' 55.8, T 311.15 K, pH 6.98, I 1 M, rating A
  - K' 58.9, T 311.15 K, pH 6.98, I 1 M, rating A
  - K' 56.5, T 311.15 K, pH 6.89, I 0.25 M, rating A
  - K' 46.1, T 311.15 K, pH 7.43, I 0.25 M, rating A
  - K' 49.8, T 311.15 K, pH 7, pMg 1.88, I 0.25 M, rating A
  - K' 68.6, T 311.15 K, pH 6.49, I 0.25 M, rating A
  - K' 57.2, T 311.15 K, pH 6.95, I 0.25 M, rating A
  - K' 58.2, T 311.15 K, pH 6.98, I 0.71 M, rating A
  - K' 57.7, T 311.15 K, pH 6.91, I 0.25 M, rating A
  - K' 51, T 311.15 K, pH 8.16, I 0.25 M, rating A
  - K' 56.1, T 311.15 K, pH 6.98, I 0.41 M, rating A
  - K' 47.4, T 311.15 K, pH 7, I 0.25 M, rating A
  - K' 47, T 311.15 K, pH 8.02, I 0.25 M, rating A
  - K' 47.8, T 311.15 K, pH 7, pMg 2.17, I 0.25 M, rating A
  - K' 53.9, T 311.15 K, pH 6.98, I 0.56 M, rating A
  - K' 54.8, T 311.15 K, pH 6.98, I 0.12 M, rating A
  - K' 47.4, T 311.15 K, pH 7, pMg 2.17, I 0.25 M, rating A
L-O-phosphoserine(aq) + H2O(l) = L-serine(aq) + orthophosphate(aq)
  Vladimirov G.E.; Komkova A.I.; Fedorova N.A.; Biokhimiya; 26 426 (1961). Method: chromatography and radioactivity. Buffer: barbital (0.9 mol dm-3).
  - K' 673, T 308.15 K, pH 7.05, rating B
  - K' 287, T 308.15 K, pH 9.7, rating B